1- and 2-Methylnaphthalene degradation in an organism that the file does not name
Subsystem of OptFlux repository model iCM925, a genome-scale metabolic model of an organism that the file does not name. It holds 1 reaction and 1 gene.

reaction | equation | compartment | EC | gene rule | PMID
HIPADC | h + hydisphtac => co2 + saliac | cytoplasm | - | Cbei_4408 | -